Organism: Pseudomonas aeruginosa PAO1
Location: Cytoplasmic
General function: regulation of transcription, DNA-templated
Specific function: sequence-specific DNA binding transcription factor activity

Protein: probable transcriptional regulator (PA1223)